Pathway figure: Critical role and molecular mechanisms of ferroptosis in antioxidant systems: a narrative review
Paper: The critical role and molecular mechanisms of ferroptosis in antioxidant systems: a narrative review. Meng Liu, et al. Ann Transl Med. 2022 Mar;10(6):368. PMC9011221, F3
Automatic matches of the figure's words to Homo sapiens gene names (unchecked): GSS, SLC7A11, GPX4, ATF4, ATF3, BECN1, BAP1, HSPA5
Automatic matches of the figure's words to Mus musculus gene names (unchecked): Gss, Slc7a11, Gpx4, Atf4, Atf3, Becn1, Bap1, Hspa5

Caption: Role of SLC7A11 in ferroptosis. SLC7A11-mediated cystine uptake and GSH production play a pivotal role in inhibiting lipid peroxidation and protecting cells from ferroptosis. SLC7A11 is inhibited by P53, BAP1, ATF3, and BECN1 and activated by NRF2 and ATF4. Also, SLC7A11 promotes the synthesis of GPX4 protein by activating the mTORC1-4EBP signaling pathway. In addition, NRF2 inhibits ferroptosis by regulating a variety of molecules, such as GCL, GSS, and GPX4. NRF2, nuclear factor erythroid 2-related factor 2; GCL, glutamate cysteine ligase; GSS, glutathione synthase; GSH, glutathione; GPX4, glutathione peroxidase 4; ATF3, activating transcription factor 3; ATF4, activating transcription factor 4; BAP1, tumor suppressor BRCA1-associated protein 1; BECN1, beclin 1; HSPA5, heat shock protein family A (Hsp70) member 5.
